GPX1, glutathione peroxidase GPX1 (Saccharomyces cerevisiae S288c)

Lipid-related gene in the LIPID MAPS Proteome Database (LMP006933). Gene ID 853842. UniProt P36014.

Synonyms: -
EC Number: 1.11.1.9;
Catalytic Activity: 2 glutathione + H(2)O(2) = glutathione disulfide + 2 H(2)O.
Function: May constitute a glutathione peroxidase-like protective system against oxidative stresses
Function: May constitute a glutathione peroxidase-like protective system against oxidative stresses. {ECO:0000250}.
Similarity: Belongs to the glutathione peroxidase family
Similarity: Belongs to the glutathione peroxidase family. {ECO:0000305}.
KEGG pathways: Arachidonic acid metabolism; Glutathione metabolism
BioCyc pathways: glutathione redox reactions I
Reactome pathways: Arachidonic acid metabolism; Cellular responses to stress; Detoxification of Reactive Oxygen Species; Metabolism; Metabolism of lipids and lipoproteins; Metabolism of nucleotides; Purine catabolism; Purine metabolism; Synthesis of 12-eicosatetraenoic acid derivatives; Synthesis of 15-eicosatetraenoic acid derivatives; Synthesis of 5-eicosatetraenoic acids
GO function: glutathione peroxidase activity (IMP); phospholipid-hydroperoxide glutathione peroxidase activity (IDA)
GO process: cellular response to oxidative stress (IMP); peroxisome organization (IMP)
GO component: extrinsic component of mitochondrial outer membrane (IDA); peroxisomal matrix (IDA)
Domains: Glutathione peroxidase; Glutathione peroxidase active site; Glutathione peroxidase conserved site; Thioredoxin-like fold